FBL: innate immunity interactions
Curated in InnateDB. Organism: Homo sapiens.

BMI1 interacts with FBL (physical association). coimmunoprecipitation, epithelial cell, prostate gland, PMID 24457600; affinity chromatography technology, PMID 24457600
EED interacts with FBL (physical association). anti bait coimmunoprecipitation, epithelial cell, prostate gland, PMID 24457600; affinity chromatography technology, PMID 24457600
EZH2 interacts with FBL (physical association). anti bait coimmunoprecipitation, epithelial cell, prostate gland, PMID 24457600; affinity chromatography technology, PMID 24457600
RNF2 interacts with FBL (physical association). anti bait coimmunoprecipitation, epithelial cell, prostate gland, PMID 24457600; affinity chromatography technology, PMID 24457600
SUZ12 interacts with FBL (physical association). anti bait coimmunoprecipitation, epithelial cell, prostate gland, PMID 24457600; affinity chromatography technology, PMID 24457600